acylhomoserine lactone acylase B (hacB, PA0305)

Organism: Pseudomonas aeruginosa PAO1
Location: Periplasmic
General function: antibiotic biosynthetic process
Specific function: hydrolase activity, acting on carbon-nitrogen (but not peptide) bonds, in linear amides, hydrolase activity